Protein glycosylation: steps and enzymes across species (part 3 of 6)

Class: Protein modification. Curated in 151 organisms.

- CMP-N-acetylneuraminate-beta-galactosamide-alpha-2,3-sialyltransferase 1 (EC 2.4.3.4, 2.4.3.2), 4 proteins: a beta-D-galactosyl-(1->3)-N-acetyl-alpha-D-galactosaminyl derivative + CMP-N-acetyl-beta-neuraminate = an N-acetyl-alpha-neuraminyl-(2->3)-beta-D-galactosyl-(1->3)-N-acetyl-alpha-D-galactosaminyl derivative + CMP + H(+); a ganglioside GM1 + CMP-N-acetyl-beta-neuraminate = a ganglioside GD1a + CMP + H(+); a ganglioside GM1 (d18:1(4E)) + CMP-N-acetyl-beta-neuraminate = a ganglioside GD1a (d18:1(4E)) + CMP + H(+); ganglioside GM1 (d18:1(4E)/18:0) + CMP-N-acetyl-beta-neuraminate = ganglioside GD1a (18:1(4E)/18:0) + CMP + H(+); a ganglioside GA1 + CMP-N-acetyl-beta-neuraminate = a ganglioside GM1b + CMP + H(+); a ganglioside GA1 (d18:1(4E)) + CMP-N-acetyl-beta-neuraminate = a ganglioside GM1b (d18:1(4E)) + CMP + H(+); a ganglioside GD1b + CMP-N-acetyl-beta-neuraminate = a ganglioside GT1b + CMP + H(+); a 3-O-[beta-D-galactosyl-(1->3)-N-acetyl-alpha-D-galactosaminyl]-L-threonyl-[protein] + CMP-N-acetyl-beta-neuraminate = a 3-O-[N-acetyl-alpha-neuraminyl-(2->3)-beta-D-galactosyl-(1->3)-N-acetyl-alpha-D-galactosaminyl]-L-threonyl-[protein] + CMP + H(+); a 3-O-[beta-D-galactosyl-(1->3)-N-acetyl-alpha-D-galactosaminyl]-L-seryl-[protein] + CMP-N-acetyl-beta-neuraminate = a 3-O-[N-acetyl-alpha-neuraminyl-(2->3)-beta-D-galactosyl-(1->3)-N-acetyl-alpha-D-galactosaminyl]-L-seryl-[protein] + CMP + H(+)
- CMP-N-acetylneuraminate-beta-galactosamide-alpha-2,3-sialyltransferase 2 (EC 2.4.3.4, 2.4.3.2), 4 proteins: a beta-D-galactosyl-(1->3)-N-acetyl-alpha-D-galactosaminyl derivative + CMP-N-acetyl-beta-neuraminate = an N-acetyl-alpha-neuraminyl-(2->3)-beta-D-galactosyl-(1->3)-N-acetyl-alpha-D-galactosaminyl derivative + CMP + H(+); a ganglioside GM1 + CMP-N-acetyl-beta-neuraminate = a ganglioside GD1a + CMP + H(+); a ganglioside GM1 (d18:1(4E)) + CMP-N-acetyl-beta-neuraminate = a ganglioside GD1a (d18:1(4E)) + CMP + H(+); ganglioside GM1 (d18:1(4E)/18:0) + CMP-N-acetyl-beta-neuraminate = ganglioside GD1a (18:1(4E)/18:0) + CMP + H(+); a ganglioside GA1 + CMP-N-acetyl-beta-neuraminate = a ganglioside GM1b + CMP + H(+); a ganglioside GA1 (d18:1(4E)) + CMP-N-acetyl-beta-neuraminate = a ganglioside GM1b (d18:1(4E)) + CMP + H(+); a ganglioside GD1b + CMP-N-acetyl-beta-neuraminate = a ganglioside GT1b + CMP + H(+); a ganglioside GD1b (d18:1(4E)) + CMP-N-acetyl-beta-neuraminate = a ganglioside GT1b (d18:1(4E)) + CMP + H(+); a globoside GalGb4Cer + CMP-N-acetyl-beta-neuraminate = a globoside MSGG + CMP + H(+)
- Alpha-2,8-sialyltransferase 8E (EC 2.4.99.-), 4 proteins: a ganglioside GT1b (d18:1(4E)) + CMP-N-acetyl-beta-neuraminate = a ganglioside GQ1b (d18:1(4E)) + CMP + H(+); a ganglioside GD3 (d18:1(4E)) + CMP-N-acetyl-beta-neuraminate = a ganglioside GT3 (d18:1(4E)) + CMP + H(+); a ganglioside GD1a (d18:1(4E)) + CMP-N-acetyl-beta-neuraminate = a ganglioside GT1a (d18:1(4E)) + CMP + H(+); a ganglioside GM1b (d18:1(4E)) + CMP-N-acetyl-beta-neuraminate = a ganglioside GD1c (d18:1(4E)) + CMP + H(+); a ganglioside GQ1c (d18:1(4E)) + CMP-N-acetyl-beta-neuraminate = a ganglioside GP1c (d18:1(4E)) + CMP + H(+)
- Beta-1,3-galactosyltransferase 2 (EC 2.4.1.86), 3 proteins: an N-acetyl-beta-D-glucosaminyl derivative + UDP-alpha-D-galactose = a beta-D-galactosyl-(1->3)-N-acetyl-beta-D-glucosaminyl derivative + UDP + H(+); a beta-D-GlcNAc-(1->3)-beta-D-Gal-(1->4)-beta-D-Glc-(1<->1)-Cer(d18:1(4E)) + UDP-alpha-D-galactose = a beta-D-Gal-(1->3)-beta-D-GlcNAc-(1->3)-beta-D-Gal-(1->4)-beta-D-Glc-(1<->1')-Cer(d18:1(4E)) + UDP + H(+); a neolactoside IV(3)-beta-GlcNAc-nLc4Cer(d18:1(4E)) + UDP-alpha-D-galactose = a neolactoside IV(3)-beta-[Gal-beta-(1->3)-GlcNAc]-nLc4Cer(d18:1(4E)) + UDP + H(+)
- Galactosylgalactosylxylosylprotein 3-beta-glucuronosyltransferase 3 (EC 2.4.1.135), 3 proteins: 3-O-(beta-D-galactosyl-(1->3)-beta-D-galactosyl-(1->4)-beta-D-xylosyl)-L-seryl-[protein] + UDP-alpha-D-glucuronate = 3-O-(beta-D-GlcA-(1->3)-beta-D-Gal-(1->3)-beta-D-Gal-(1->4)-beta-D-Xyl)-L-seryl-[protein] + UDP + H(+)
- UDP-GlcNAc:betaGal beta-1,3-N-acetylglucosaminyltransferase 7 (EC 2.4.1.-), 3 proteins
- Beta-1,4-galactosyltransferase 2 (EC 2.4.1.-, 2.4.1.38, 2.4.1.22, 2.4.1.90), 3 proteins: D-glucose + UDP-alpha-D-galactose = lactose + UDP + H(+); an N-acetyl-beta-D-glucosaminyl derivative + UDP-alpha-D-galactose = a beta-D-galactosyl-(1->4)-N-acetyl-beta-D-glucosaminyl derivative + UDP + H(+); N-acetyl-D-glucosamine + UDP-alpha-D-galactose = beta-D-galactosyl-(1->4)-N-acetyl-D-glucosamine + UDP + H(+)
- Beta-1,4-galactosyltransferase 6 (EC 2.4.1.-, 2.4.1.274), 3 proteins: a beta-D-glucosyl-(1<->1')-N-acylsphing-4-enine + UDP-alpha-D-galactose = a beta-D-Gal-(1->4)-beta-D-Glc-(1<->1)-Cer(d18:1(4E)) + UDP + H(+)
- Polyprenol dehydrogenase (EC 1.1.1.441), 3 proteins: a di-trans,poly-cis-polyprenol + NAD(+) = a di-trans,poly-cis-polyprenal + NADH + H(+); a di-trans,poly-cis-polyprenol + NADP(+) = a di-trans,poly-cis-polyprenal + NADPH + H(+); a di-trans,poly-cis-dolichol + NADP(+) = a di-trans,poly-cis-dolichal + NADPH + H(+); a di-trans,poly-cis-dolichol + NAD(+) = a di-trans,poly-cis-dolichal + NADH + H(+)
- Protein C-mannosyl-transferase DPY19L1 (EC 2.4.1.-), 3 proteins: L-tryptophyl-[protein] + a di-trans,poly-cis-dolichyl beta-D-mannosyl phosphate = 2-C-(alpha-D-mannosyl)-L-tryptophyl-[protein] + a di-trans,poly-cis-dolichyl phosphate + H(+)
- Protein C-mannosyl-transferase DPY19L3 (EC 2.4.1.-), 3 proteins: L-tryptophyl-[protein] + a di-trans,poly-cis-dolichyl beta-D-mannosyl phosphate = 2-C-(alpha-D-mannosyl)-L-tryptophyl-[protein] + a di-trans,poly-cis-dolichyl phosphate + H(+)
- ER degradation-enhancing alpha-mannosidase-like protein 3 (EC 3.2.1.113), 3 proteins: N(4)-(alpha-D-Man-(1->2)-alpha-D-Man-(1->2)-alpha-D-Man-(1->3)-[alpha-D-Man-(1->2)-alpha-D-Man-(1->3)-[alpha-D-Man-(1->2)-alpha-D-Man-(1->6)]-alpha-D-Man-(1->6)]-beta-D-Man-(1->4)-beta-D-GlcNAc-(1->4)-beta-D-GlcNAc)-L-asparaginyl-[protein] (N-glucan mannose isomer 9A1,2,3B1,2,3) + 4 H2O = N(4)-(alpha-D-Man-(1->3)-[alpha-D-Man-(1->3)-[alpha-D-Man-(1->6)]-alpha-D-Man-(1->6)]-beta-D-Man-(1->4)-beta-D-GlcNAc-(1->4)-beta-D-GlcNAc)-L-asparaginyl-[protein] (N-glucan mannose isomer 5A1,2) + 4 beta-D-mannose; N(4)-(alpha-D-Man-(1->2)-alpha-D-Man-(1->2)-alpha-D-Man-(1->3)-[alpha-D-Man-(1->3)-[alpha-D-Man-(1->2)-alpha-D-Man-(1->6)]-alpha-D-Man-(1->6)]-beta-D-Man-(1->4)-beta-D-GlcNAc-(1->4)-beta-D-GlcNAc)-L-asparaginyl-[protein] (N-glucan mannose isomer 8A1,2,3B1,3) + 3 H2O = N(4)-(alpha-D-Man-(1->3)-[alpha-D-Man-(1->3)-[alpha-D-Man-(1->6)]-alpha-D-Man-(1->6)]-beta-D-Man-(1->4)-beta-D-GlcNAc-(1->4)-beta-D-GlcNAc)-L-asparaginyl-[protein] (N-glucan mannose isomer 5A1,2) + 3 beta-D-mannose
- Exostosin-2 (EC 2.4.1.224), 3 proteins: 3-O-{[(1->4)-beta-D-GlcA-(1->4)-alpha-D-GlcNAc](n)-(1->4)-beta-D-GlcA-(1->3)-beta-D-Gal-(1->3)-beta-D-Gal-(1->4)-beta-D-Xyl}-L-seryl-[protein] + UDP-N-acetyl-alpha-D-glucosamine = 3-O-{alpha-D-GlcNAc-[(1->4)-beta-D-GlcA-(1->4)-alpha-D-GlcNAc](n)-(1->4)-beta-D-GlcA-(1->3)-beta-D-Gal-(1->3)-beta-D-Gal-(1->4)-beta-D-Xyl}-L-seryl-[protein] + UDP + H(+)
- Ribitol-5-phosphate transferase FKTN (EC 2.7.8.-), 3 proteins: 3-O-[beta-D-GalNAc-(1->3)-beta-D-GlcNAc-(1->4)-(O-6-P-alpha-D-Man)]-Thr-[protein] + CDP-L-ribitol = 3-O-[Rib-ol-P-3-beta-D-GalNAc-(1->3)-beta-D-GlcNAc-(1->4)-(O-6-P-alpha-D-Man)]-Thr-[protein] + CMP + H(+)
- Polypeptide N-acetylgalactosaminyltransferase 10 (EC 2.4.1.41), 3 proteins: L-seryl-[protein] + UDP-N-acetyl-alpha-D-galactosamine = a 3-O-[N-acetyl-alpha-D-galactosaminyl]-L-seryl-[protein] + UDP + H(+); L-threonyl-[protein] + UDP-N-acetyl-alpha-D-galactosamine = a 3-O-[N-acetyl-alpha-D-galactosaminyl]-L-threonyl-[protein] + UDP + H(+)
- Polypeptide N-acetylgalactosaminyltransferase 13 (EC 2.4.1.41), 3 proteins: L-seryl-[protein] + UDP-N-acetyl-alpha-D-galactosamine = a 3-O-[N-acetyl-alpha-D-galactosaminyl]-L-seryl-[protein] + UDP + H(+); L-threonyl-[protein] + UDP-N-acetyl-alpha-D-galactosamine = a 3-O-[N-acetyl-alpha-D-galactosaminyl]-L-threonyl-[protein] + UDP + H(+)
- Polypeptide N-acetylgalactosaminyltransferase 2 (EC 2.4.1.41), 3 proteins: L-seryl-[protein] + UDP-N-acetyl-alpha-D-galactosamine = a 3-O-[N-acetyl-alpha-D-galactosaminyl]-L-seryl-[protein] + UDP + H(+); L-threonyl-[protein] + UDP-N-acetyl-alpha-D-galactosamine = a 3-O-[N-acetyl-alpha-D-galactosaminyl]-L-threonyl-[protein] + UDP + H(+)
- Polypeptide N-acetylgalactosaminyltransferase 4 (EC 2.4.1.41), 3 proteins: L-seryl-[protein] + UDP-N-acetyl-alpha-D-galactosamine = a 3-O-[N-acetyl-alpha-D-galactosaminyl]-L-seryl-[protein] + UDP + H(+); L-threonyl-[protein] + UDP-N-acetyl-alpha-D-galactosamine = a 3-O-[N-acetyl-alpha-D-galactosaminyl]-L-threonyl-[protein] + UDP + H(+)
- Polypeptide N-acetylgalactosaminyltransferase 6 (EC 2.4.1.41), 3 proteins: L-seryl-[protein] + UDP-N-acetyl-alpha-D-galactosamine = a 3-O-[N-acetyl-alpha-D-galactosaminyl]-L-seryl-[protein] + UDP + H(+); L-threonyl-[protein] + UDP-N-acetyl-alpha-D-galactosamine = a 3-O-[N-acetyl-alpha-D-galactosaminyl]-L-threonyl-[protein] + UDP + H(+)
- Beta-1,3-galactosyl-O-glycosyl-glycoprotein beta-1,6-N-acetylglucosaminyltransferase (EC 2.4.1.102), 3 proteins: a 3-O-[beta-D-galactosyl-(1->3)-N-acetyl-alpha-D-galactosaminyl]-L-seryl-[protein] + UDP-N-acetyl-alpha-D-glucosamine = 3-O-{beta-D-galactosyl-(1->3)-[N-acetyl-beta-D-glucosaminyl-(1->6)]-N-acetyl-alpha-D-galactosaminyl}-L-seryl-[protein] + UDP + H(+); a 3-O-[beta-D-galactosyl-(1->3)-N-acetyl-alpha-D-galactosaminyl]-L-threonyl-[protein] + UDP-N-acetyl-alpha-D-glucosamine = a 3-O-{beta-D-galactosyl-(1->3)-[N-acetyl-beta-D-glucosaminyl-(1->6)]-N-acetyl-alpha-D-galactosaminyl}-L-threonyl-[protein] + UDP + H(+); a globoside GalGb4Cer + UDP-N-acetyl-alpha-D-glucosamine = a globoside GlcNAc-(beta1->6)-GalGb4Cer + UDP + H(+); a ganglioside GA1 + UDP-N-acetyl-alpha-D-glucosamine = a ganglioside beta-D-GlcNAc-(1->6)-GA1 + UDP + H(+)
- Beta-1,3-galactosyl-O-glycosyl-glycoprotein beta-1,6-N-acetylglucosaminyltransferase 4 (EC 2.4.1.102), 3 proteins: a 3-O-[beta-D-galactosyl-(1->3)-N-acetyl-alpha-D-galactosaminyl]-L-seryl-[protein] + UDP-N-acetyl-alpha-D-glucosamine = 3-O-{beta-D-galactosyl-(1->3)-[N-acetyl-beta-D-glucosaminyl-(1->6)]-N-acetyl-alpha-D-galactosaminyl}-L-seryl-[protein] + UDP + H(+); a 3-O-[beta-D-galactosyl-(1->3)-N-acetyl-alpha-D-galactosaminyl]-L-threonyl-[protein] + UDP-N-acetyl-alpha-D-glucosamine = a 3-O-{beta-D-galactosyl-(1->3)-[N-acetyl-beta-D-glucosaminyl-(1->6)]-N-acetyl-alpha-D-galactosaminyl}-L-threonyl-[protein] + UDP + H(+)
- Probable beta-1,3-galactosyl-O-glycosyl-glycoprotein beta-1,6-N-acetylglucosaminyltransferase 7 (EC 2.4.1.-), 3 proteins
- Xylosyl- and glucuronyltransferase LARGE2 (EC 2.4.-.-, 2.4.2.-, 2.4.1.-), 3 proteins: 3-O-[beta-D-GlcA-(1->3)-beta-D-Xyl-(1->4)-Rib-ol-P-Rib-ol-P-3-beta-D-GalNAc-(1->3)-beta-D-GlcNAc-(1->4)-(O-6-P-alpha-D-Man)]-Thr-[protein] + UDP-alpha-D-xylose = 3-O-[alpha-D-Xyl-(1->3)-beta-D-GlcA-(1->4)-beta-D-Xyl-(1->4)-Rib-ol-P-Rib-ol-P-3-beta-D-GalNAc-(1->3)-beta-D-GlcNAc-(1->4)-(O-6-P-alpha-D-Man)]-Thr-[protein] + UDP + H(+); 3-O-{(1->[3)-alpha-D-Xyl-(1->3)-beta-D-GlcA-(1->](n)-4)-beta-D-Xyl-(1->4)-Rib-ol-P-Rib-ol-P-3-beta-D-GalNAc-(1->3)-beta-D-GlcNAc-(1->4)-O-6-P-alpha-D-Man}-L-Thr-[protein] + UDP-alpha-D-glucuronate = 3-O-{beta-D-GlcA-(1->[3)-alpha-D-Xyl-(1->3)-beta-D-GlcA-(1->](n)-4)-beta-D-Xyl-(1->4)-Rib-ol-P-Rib-ol-P-3-beta-D-GalNAc-(1->3)-beta-D-GlcNAc-(1->4)-O-6-P-alpha-D-Man}-L-Thr-[protein] + UDP + H(+); 3-O-{beta-D-GlcA-(1->[3)-alpha-D-Xyl-(1->3)-beta-D-GlcA-(1->](n)-4)-beta-D-Xyl-(1->4)-Rib-ol-P-Rib-ol-P-3-beta-D-GalNAc-(1->3)-beta-D-GlcNAc-(1->4)-O-6-P-alpha-D-Man}-L-Thr-[protein] + UDP-alpha-D-xylose = 3-O-{(1->[3)-alpha-D-Xyl-(1->3)-beta-D-GlcA-(1->](n+1)-4)-beta-D-Xyl-(1->4)-Rib-ol-P-Rib-ol-P-3-beta-D-GalNAc-(1->3)-beta-D-GlcNAc-(1->4)-O-6-P-alpha-D-Man}-L-Thr-[protein] + UDP + H(+)
- Beta-1,4-mannosyl-glycoprotein 4-beta-N-acetylglucosaminyltransferase (EC 2.4.1.144), 3 proteins: N(4)-{beta-D-GlcNAc-(1->2)-alpha-D-Man-(1->3)-[beta-D-GlcNAc-(1->2)-alpha-D-Man-(1->6)]-beta-D-Man-(1->4)-beta-D-GlcNAc-(1->4)-beta-D-GlcNAc}-L-asparaginyl-[protein] + UDP-N-acetyl-alpha-D-glucosamine = N(4)-{beta-D-GlcNAc-(1->2)-alpha-D-Man-(1->3)-[beta-D-GlcNAc-(1->4)]-[beta-D-GlcNAc-(1->2)-alpha-D-Man-(1->6)]-beta-D-Man-(1->4)-beta-D-GlcNAc-(1->4)-beta-D-GlcNAc}-L-asparaginyl-[protein] + UDP + H(+); an N(4)-{beta-D-GlcNAc-(1->2)-alpha-D-Man-(1->3)-[beta-D-GlcNAc-(1->2)-alpha-D-Man-(1->6)]-beta-D-Man-(1->4)-beta-D-GlcNAc-(1->4)-[alpha-L-Fuc-(1->6)]-beta-D-GlcNAc}-L-asparaginyl-[protein] + UDP-N-acetyl-alpha-D-glucosamine = an N(4)-{beta-D-GlcNAc-(1->2)-alpha-D-Man-(1->3)-[beta-D-GlcNAc-(1->4)]-[beta-D-GlcNAc-(1->2)-alpha-D-Man-(1->6)]-beta-D-Man-(1->4)-beta-D-GlcNAc-(1->4)-[alpha-L-Fuc-(1->6)]-beta-D-GlcNAc}-L-asparaginyl-[protein] + UDP + H(+); an N(4)-{beta-D-GlcNAc-(1->2)-alpha-D-Man-(1->3)-[beta-D-Gal-(1->4)-beta-D-GlcNAc-(1->2)-alpha-D-Man-(1->6)]-beta-D-Man-(1->4)-beta-D-GlcNAc-(1->4)-[alpha-L-Fuc-(1->6)]-beta-D-GlcNAc}-L-asparaginyl-[protein] + UDP-N-acetyl-alpha-D-glucosamine = an N(4)-{beta-D-GlcNAc-(1->2)-alpha-D-Man-(1->3)-[beta-D-GlcNAc-(1->4)]-[beta-D-Gal-(1->4)-beta-D-GlcNAc-(1->2)-alpha-D-Man-(1->6)]-beta-D-Man-(1->4)-beta-D-GlcNAc-(1->4)-[alpha-L-Fuc-(1->6)]-beta-D-GlcNAc}-L-asparaginyl-[protein] + UDP + H(+)
- N-acetylglucosamine-1-phosphodiester alpha-N-acetylglucosaminidase (EC 3.1.4.45), 3 proteins: N(4)-[6-(N-acetyl-alpha-D-glucosaminyl-1-phospho)-alpha-D-mannosyl-(1->2)-alpha-D-mannosyl-(glycan)]-L-asparaginyl-[protein] + H2O = N(4)-[6-phospho-alpha-D-mannosyl-(1->2)-alpha-D-mannosyl-(glycan)]-L-asparaginyl-[protein] + N-acetyl-D-glucosamine + H(+)
- GDP-fucose protein O-fucosyltransferase 4 (EC 2.4.1.221, 2.4.1.-), 3 proteins: L-threonyl-[protein] + GDP-beta-L-fucose = 3-O-(alpha-L-fucosyl)-L-threonyl-[protein] + GDP + H(+); L-seryl-[protein] + GDP-beta-L-fucose = 3-O-(alpha-L-fucosyl)-L-seryl-[protein] + GDP + H(+)
- Protein O-glucosyltransferase 2 (EC 2.4.1.-, 2.4.2.-), 3 proteins: L-seryl-[EGF-like domain protein] + UDP-alpha-D-glucose = 3-O-(beta-D-glucosyl)-L-seryl-[EGF-like domain protein] + UDP + H(+); L-seryl-[EGF-like domain protein] + UDP-alpha-D-xylose = 3-O-(beta-D-xylosyl)-L-seryl-[EGF-like domain protein] + UDP + H(+)
- Protein O-glucosyltransferase 3 (EC 2.4.1.-, 2.4.2.-), 3 proteins: L-seryl-[EGF-like domain protein] + UDP-alpha-D-glucose = 3-O-(beta-D-glucosyl)-L-seryl-[EGF-like domain protein] + UDP + H(+); L-seryl-[EGF-like domain protein] + UDP-alpha-D-xylose = 3-O-(beta-D-xylosyl)-L-seryl-[EGF-like domain protein] + UDP + H(+)
- Ribitol-5-phosphate xylosyltransferase 1 (EC 2.4.2.61), 3 proteins: 3-O-[Rib-ol-P-Rib-ol-P-3-beta-D-GalNAc-(1->3)-beta-D-GlcNAc-(1->4)-(O-6-P-alpha-D-Man)]-Thr-[protein] + UDP-alpha-D-xylose = 3-O-[beta-D-Xyl-(1->4)-Rib-ol-P-Rib-ol-P-3-beta-D-GalNAc-(1->3)-beta-D-GlcNAc-(1->4)-(O-6-P-alpha-D-Man)]-Thr-[protein] + UDP + H(+)
- Alpha-N-acetylgalactosaminide alpha-2,6-sialyltransferase 1 (EC 2.4.3.3), 3 proteins: a beta-D-galactosyl-(1->3)-N-acetyl-alpha-D-galactosaminyl derivative + CMP-N-acetyl-beta-neuraminate = a beta-D-galactosyl-(1->3)-[N-acetyl-alpha-neuraminyl-(2->6)]-N-acetyl-alpha-D-galactosaminyl derivative + CMP + H(+); a 3-O-[N-acetyl-alpha-D-galactosaminyl]-L-seryl-[protein] + CMP-N-acetyl-beta-neuraminate = a 3-O-[N-acetyl-alpha-neuraminosyl-(2->6)-N-acetyl-alpha-D-galactosaminyl]-L-seryl-[protein] + CMP + H(+); a 3-O-[N-acetyl-alpha-D-galactosaminyl]-L-threonyl-[protein] + CMP-N-acetyl-beta-neuraminate = a 3-O-[N-acetyl-alpha-neuraminosyl-(2->6)-N-acetyl-alpha-D-galactosaminyl]-L-threonyl-[protein] + CMP + H(+); a 3-O-[beta-D-galactosyl-(1->3)-N-acetyl-alpha-D-galactosaminyl]-L-seryl-[protein] + CMP-N-acetyl-beta-neuraminate = a 3-O-{beta-D-galactosyl-(1->3)-[N-acetyl-alpha-neuraminosyl-(2->6)]-N-acetyl-alpha-D-galactosaminyl}-L-seryl-[protein] + CMP + H(+); a 3-O-[beta-D-galactosyl-(1->3)-N-acetyl-alpha-D-galactosaminyl]-L-threonyl-[protein] + CMP-N-acetyl-beta-neuraminate = a 3-O-{beta-D-galactosyl-(1->3)-[N-acetyl-alpha-neuraminosyl-(2->6)]-N-acetyl-alpha-D-galactosaminyl}-L-threonyl-[protein] + CMP + H(+); a 3-O-[N-acetyl-alpha-neuraminyl-(2->3)-beta-D-galactosyl-(1->3)-N-acetyl-alpha-D-galactosaminyl]-L-threonyl-[protein] + CMP-N-acetyl-beta-neuraminate = a 3-O-{alpha-Neu5Ac-(2->3)-beta-D-Gal-(1->3)-[alpha-Neu5Ac-(2->6)]-alpha-D-GalNAc}-L-threonyl-[protein] + CMP + H(+)
- Alpha-N-acetylgalactosaminide alpha-2,6-sialyltransferase 2 (EC 2.4.3.3), 3 proteins: a beta-D-galactosyl-(1->3)-N-acetyl-alpha-D-galactosaminyl derivative + CMP-N-acetyl-beta-neuraminate = a beta-D-galactosyl-(1->3)-[N-acetyl-alpha-neuraminyl-(2->6)]-N-acetyl-alpha-D-galactosaminyl derivative + CMP + H(+); a 3-O-[N-acetyl-alpha-D-galactosaminyl]-L-threonyl-[protein] + CMP-N-acetyl-beta-neuraminate = a 3-O-[N-acetyl-alpha-neuraminosyl-(2->6)-N-acetyl-alpha-D-galactosaminyl]-L-threonyl-[protein] + CMP + H(+); a 3-O-[N-acetyl-alpha-neuraminyl-(2->3)-beta-D-galactosyl-(1->3)-N-acetyl-alpha-D-galactosaminyl]-L-threonyl-[protein] + CMP-N-acetyl-beta-neuraminate = a 3-O-{alpha-Neu5Ac-(2->3)-beta-D-Gal-(1->3)-[alpha-Neu5Ac-(2->6)]-alpha-D-GalNAc}-L-threonyl-[protein] + CMP + H(+)
- Alpha-2,8-sialyltransferase 8F (EC 2.4.99.-), 3 proteins: a ganglioside GM3 + CMP-N-acetyl-beta-neuraminate = a ganglioside GD3 + CMP + H(+); a ganglioside GM3 (d18:1(4E)) + CMP-N-acetyl-beta-neuraminate = a ganglioside GD3 (d18:1(4E)) + CMP + H(+); a ganglioside GD1a (d18:1(4E)) + CMP-N-acetyl-beta-neuraminate = a ganglioside GT1a (d18:1(4E)) + CMP + H(+); a ganglioside GD1a + CMP-N-acetyl-beta-neuraminate = a ganglioside GT1a + CMP + H(+); a ganglioside GM1b (d18:1(4E)) + CMP-N-acetyl-beta-neuraminate = a ganglioside GD1c (d18:1(4E)) + CMP + H(+); a ganglioside GM1b + CMP-N-acetyl-beta-neuraminate = a ganglioside GD1c + CMP + H(+); a ganglioside GM4 (d18:1(4E)) + CMP-N-acetyl-beta-neuraminate = an N-acetyl-alpha-neuraminosyl-(2->8)-N-acetyl-alpha-neuraminosyl-(2->3)-beta-D-galactosyl-(1<->1')-N-acylsphing-4-enine + CMP + H(+); N-acetyl-alpha-neuraminosyl-(2->3)-beta-D-galactosyl-(1<->1')-ceramide + CMP-N-acetyl-beta-neuraminate = N-acetyl-alpha-neuraminosyl-(2->8)-N-acetyl-alpha-neuraminosyl-(2->3)-beta-D-galactosyl-(1<->1')-ceramide + CMP + H(+); a ganglioside GT1b (d18:1(4E)) + CMP-N-acetyl-beta-neuraminate = a ganglioside GQ1b (d18:1(4E)) + CMP + H(+); a ganglioside GT1b + CMP-N-acetyl-beta-neuraminate = a ganglioside GQ1b + CMP + H(+)
- Dolichyl-diphosphooligosaccharide--protein glycosyltransferase subunit TUSC3, 3 proteins
- UDP-glucose:glycoprotein glucosyltransferase 1 (EC 2.4.1.-), 3 proteins: N(4)-(alpha-D-Man-(1->2)-alpha-D-Man-(1->2)-alpha-D-Man-(1->3)-[alpha-D-Man-(1->2)-alpha-D-Man-(1->3)-[alpha-D-Man-(1->2)-alpha-D-Man-(1->6)]-alpha-D-Man-(1->6)]-beta-D-Man-(1->4)-beta-D-GlcNAc-(1->4)-beta-D-GlcNAc)-L-asparaginyl-[protein] (N-glucan mannose isomer 9A1,2,3B1,2,3) + UDP-alpha-D-glucose = N(4)-(alpha-D-Glc-(1->3)-alpha-D-Man-(1->2)-alpha-D-Man-(1->2)-alpha-D-Man-(1->3)-[alpha-D-Man-(1->2)-alpha-D-Man-(1->3)-[alpha-D-Man-(1->2)-alpha-D-Man-(1->6)]-alpha-D-Man-(1->6)]-beta-D-Man-(1->4)-beta-D-GlcNAc-(1->4)-beta-D-GlcNAc)-L-asparaginyl-[protein] + UDP + H(+)
- Dolichyl-phosphooligosaccharide-protein glycotransferase 1 (EC 2.4.99.21), 3 proteins: an archaeal dolichyl phosphooligosaccharide + [protein]-L-asparagine = an archaeal dolichyl phosphate + a glycoprotein with the oligosaccharide chain attached by N-beta-D-glycosyl linkage to a protein L-asparagine.
- Dolichyl-phosphooligosaccharide-protein glycotransferase 2 (EC 2.4.99.21), 3 proteins: an archaeal dolichyl phosphooligosaccharide + [protein]-L-asparagine = an archaeal dolichyl phosphate + a glycoprotein with the oligosaccharide chain attached by N-beta-D-glycosyl linkage to a protein L-asparagine.
- Polyprenal reductase 1 (EC 1.3.1.94), 3 proteins: a di-trans,poly-cis-dolichal + NADP(+) = a di-trans,poly-cis-polyprenal + NADPH + H(+)
- Polyprenal reductase 2 (EC 1.3.1.94), 3 proteins: a di-trans,poly-cis-dolichal + NADP(+) = a di-trans,poly-cis-polyprenal + NADPH + H(+)
- Mannosyl-oligosaccharide alpha-1,2-mannosidase 1B (EC 3.2.1.113), 3 proteins: N(4)-(alpha-D-Man-(1->2)-alpha-D-Man-(1->2)-alpha-D-Man-(1->3)-[alpha-D-Man-(1->2)-alpha-D-Man-(1->3)-[alpha-D-Man-(1->2)-alpha-D-Man-(1->6)]-alpha-D-Man-(1->6)]-beta-D-Man-(1->4)-beta-D-GlcNAc-(1->4)-beta-D-GlcNAc)-L-asparaginyl-[protein] (N-glucan mannose isomer 9A1,2,3B1,2,3) + 4 H2O = N(4)-(alpha-D-Man-(1->3)-[alpha-D-Man-(1->3)-[alpha-D-Man-(1->6)]-alpha-D-Man-(1->6)]-beta-D-Man-(1->4)-beta-D-GlcNAc-(1->4)-beta-D-GlcNAc)-L-asparaginyl-[protein] (N-glucan mannose isomer 5A1,2) + 4 beta-D-mannose; N(4)-(alpha-D-Man-(1->2)-alpha-D-Man-(1->2)-alpha-D-Man-(1->3)-[alpha-D-Man-(1->3)-[alpha-D-Man-(1->2)-alpha-D-Man-(1->6)]-alpha-D-Man-(1->6)]-beta-D-Man-(1->4)-beta-D-GlcNAc-(1->4)-beta-D-GlcNAc)-L-asparaginyl-[protein] (N-glucan mannose isomer 8A1,2,3B1,3) + 3 H2O = N(4)-(alpha-D-Man-(1->3)-[alpha-D-Man-(1->3)-[alpha-D-Man-(1->6)]-alpha-D-Man-(1->6)]-beta-D-Man-(1->4)-beta-D-GlcNAc-(1->4)-beta-D-GlcNAc)-L-asparaginyl-[protein] (N-glucan mannose isomer 5A1,2) + 3 beta-D-mannose
- Dolichyl-phosphate-mannose--protein mannosyltransferase 1 (EC 2.4.1.109), 3 proteins: a di-trans,poly-cis-dolichyl beta-D-mannosyl phosphate + L-seryl-[protein] = 3-O-(alpha-D-mannosyl)-L-seryl-[protein] + a di-trans,poly-cis-dolichyl phosphate + H(+); a di-trans,poly-cis-dolichyl beta-D-mannosyl phosphate + L-threonyl-[protein] = 3-O-(alpha-D-mannosyl)-L-threonyl-[protein] + a di-trans,poly-cis-dolichyl phosphate + H(+)
- Dolichyl-phosphate-mannose--protein mannosyltransferase 2 (EC 2.4.1.109), 3 proteins: a di-trans,poly-cis-dolichyl beta-D-mannosyl phosphate + L-seryl-[protein] = 3-O-(alpha-D-mannosyl)-L-seryl-[protein] + a di-trans,poly-cis-dolichyl phosphate + H(+); a di-trans,poly-cis-dolichyl beta-D-mannosyl phosphate + L-threonyl-[protein] = 3-O-(alpha-D-mannosyl)-L-threonyl-[protein] + a di-trans,poly-cis-dolichyl phosphate + H(+)
- Core alpha-(1,3)-fucosyltransferase (EC 2.4.1.214), 3 proteins: N(4)-{beta-D-GlcNAc-(1->2)-alpha-D-Man-(1->3)-[beta-D-GlcNAc-(1->2)-alpha-D-Man-(1->6)]-beta-D-Man-(1->4)-beta-D-GlcNAc-(1->4)-beta-D-GlcNAc}-L-asparaginyl-[protein] + GDP-beta-L-fucose = N(4)-{beta-D-GlcNAc-(1->2)-alpha-D-Man-(1->3)-[beta-D-GlcNAc-(1->2)-alpha-D-Man-(1->6)]-beta-D-Man-(1->4)-beta-D-GlcNAc-(1->4)-[alpha-L-Fuc(1->3)]-beta-D-GlcNAc}-L-asparaginyl-[protein] + GDP + H(+)
- Putative polypeptide N-acetylgalactosaminyltransferase 10 (EC 2.4.1.41), 3 proteins: L-seryl-[protein] + UDP-N-acetyl-alpha-D-galactosamine = a 3-O-[N-acetyl-alpha-D-galactosaminyl]-L-seryl-[protein] + UDP + H(+); L-threonyl-[protein] + UDP-N-acetyl-alpha-D-galactosamine = a 3-O-[N-acetyl-alpha-D-galactosaminyl]-L-threonyl-[protein] + UDP + H(+)
- Galactoside 2-alpha-L-fucosyltransferase (EC 2.4.1.-), 3 proteins
- O-glucosyltransferase rumi homolog (EC 2.4.1.-), 3 proteins
- Undecaprenyl-diphosphooligosaccharide--protein glycotransferase (EC 2.4.99.19), 3 proteins: tritrans,heptacis-undecaprenyl diphosphooligosaccharide + [protein]-L-asparagine = tritrans,heptacis-undecaprenyl diphosphate + a glycoprotein with the oligosaccharide chain attached by N-beta-D-glycosyl linkage to protein L-asparagine.
- Alpha-N-acetylgalactosaminide alpha-2,6-sialyltransferase 3 (EC 2.4.3.7), 3 proteins: an alpha-Neu5Ac-(2->3)-beta-D-Gal-(1->3)-D-GlcNAc derivative + CMP-N-acetyl-beta-neuraminate = an alpha-Neu5Ac-(2->3)-beta-D-Gal-(1->3)-[alpha-Neu5Ac-(2->6)]-D-GlcNAc derivative + CMP + H(+); a ganglioside GM1b (d18:1(4E)) + CMP-N-acetyl-beta-neuraminate = a ganglioside GD1alpha (d18:1(4E)) + CMP + H(+); a globoside MSGG + CMP-N-acetyl-beta-neuraminate = a globoside DSGG + CMP + H(+); 3-O-[alpha-Neu5Ac-(2->3)-beta-D-Gal-(1->3)-alpha-D-GalNAc]-L-Ser-[protein] + CMP-N-acetyl-beta-neuraminate = a 3-O-{alpha-Neu5Ac-(2->3)-beta-D-Gal-(1->3)-[alpha-Neu5Ac-(2->6)]-alpha-D-GalNAc}-L-seryl-[protein] + CMP + H(+); 3-O-[alpha-Neu5Ac-(2->3)-beta-D-Gal-(1->3)-alpha-D-GalNAc]-L-Thr-[protein] + CMP-N-acetyl-beta-neuraminate = a 3-O-{alpha-Neu5Ac-(2->3)-beta-D-Gal-(1->3)-[alpha-Neu5Ac-(2->6)]-alpha-D-GalNAc}-L-threonyl-[protein] + CMP + H(+)
- Alpha-N-acetylneuraminate alpha-2,8-sialyltransferase ST8SIA3 (EC 2.4.3.-, 2.4.3.8), 3 proteins: [N-acetyl-alpha-D-neuraminosyl-(2->8)](n) + CMP-N-acetyl-beta-neuraminate = [N-acetyl-alpha-D-neuraminosyl-(2->8)](n+1) + CMP + H(+); alpha-Neu5Ac-(2->3)-beta-D-Gal-(1->4)-6S-D-GlcNAc + CMP-N-acetyl-beta-neuraminate = alpha-Neu5Ac-(2->8)-alpha-Neu5Ac-(2->3)-beta-D-Gal-(1->4)-6S-D-GlcNAc + CMP + H(+); a ganglioside GM3 (d18:1(4E)) + CMP-N-acetyl-beta-neuraminate = a ganglioside GD3 (d18:1(4E)) + CMP + H(+); a ganglioside GM3 + CMP-N-acetyl-beta-neuraminate = a ganglioside GD3 + CMP + H(+); an N-acetyl-alpha-neuraminyl-(2->3)-beta-D-galactosyl derivative + CMP-N-acetyl-beta-neuraminate = an N-acetyl-alpha-neuraminyl-(2->8)-N-acetyl-alpha-neuraminyl-(2->3)-beta-D-galactosyl derivative + CMP + H(+); an N-acetyl-alpha-neuraminyl-(2->3)-beta-D-galactosyl-(1->4)-N-acetyl-beta-D-glucosaminyl derivative + CMP-N-acetyl-beta-neuraminate = an alpha-Neu5Ac-(2->8)-alpha-Neu5Ac-(2->3)-beta-D-Gal-(1->4)-beta-D-GlcNAc derivative + CMP + H(+)
- Alpha-1,3-mannosyl-glycoprotein 4-beta-N-acetylglucosaminyltransferase B (EC 2.4.1.145), 3 proteins: N(4)-{beta-D-GlcNAc-(1->2)-alpha-D-Man-(1->3)-[beta-D-GlcNAc-(1->2)-alpha-D-Man-(1->6)]-beta-D-Man-(1->4)-beta-D-GlcNAc-(1->4)-beta-D-GlcNAc}-L-asparaginyl-[protein] + UDP-N-acetyl-alpha-D-glucosamine = N(4)-{beta-D-GlcNAc-(1->2)-[beta-D-GlcNAc-(1->4)]-alpha-D-Man-(1->3)-[beta-D-GlcNAc-(1->2)-alpha-D-Man-(1->6)]-beta-D-Man-(1->4)-beta-D-GlcNAc-(1->4)-beta-D-GlcNAc}-L-asparaginyl-[protein] + UDP + H(+); an N(4)-{beta-D-GlcNAc-(1->2)-alpha-D-Man-(1->3)-[alpha-D-Man-(1->6)]-beta-D-Man-(1->4)-beta-D-GlcNAc-(1->4)-beta-D-GlcNAc}-L-asparaginyl-[protein] + UDP-N-acetyl-alpha-D-glucosamine = an N(4)-{beta-D-GlcNAc-(1->2)-[beta-D-GlcNAc-(1->4)]-alpha-D-Man-(1->3)-[alpha-D-Man-(1->6)]-beta-D-Man-(1->4)-beta-D-GlcNAc-(1->4)-beta-D-GlcNAc}-L-asparaginyl-[protein] + UDP + H(+); an N(4)-{beta-D-GlcNAc-(1->2)-alpha-D-Man-(1->3)-[beta-D-GlcNAc-(1->2)-[beta-D-GlcNAc-(1->6)]-alpha-D-Man-(1->6)]-beta-D-Man-(1->4)-beta-D-GlcNAc-(1->4)-beta-D-GlcNAc}-L-asparaginyl-[protein] + UDP-N-acetyl-alpha-D-glucosamine = an N(4)-{beta-D-GlcNAc-(1->2)-[beta-D-GlcNAc-(1->4)]-alpha-D-Man-(1->3)-[beta-D-GlcNAc-(1->2)-[beta-D-GlcNAc-(1->6)]-alpha-D-Man-(1->6)]-beta-D-Man-(1->4)-beta-D-GlcNAc-(1->4)-beta-D-GlcNAc}-L-asparaginyl-[protein] + UDP + H(+); an N(4)-{beta-D-GlcNAc-(1->2)-alpha-D-Man-(1->3)-[beta-D-GlcNAc-(1->2)-alpha-D-Man-(1->6)]-beta-D-Man-(1->4)-beta-D-GlcNAc-(1->4)-[alpha-L-Fuc-(1->6)]-beta-D-GlcNAc}-L-asparaginyl-[protein] + UDP-N-acetyl-alpha-D-glucosamine = N(4)-{beta-D-GlcNAc-(1->2)-[beta-D-GlcNAc-(1->4)]-alpha-D-Man-(1->3)-[beta-D-GlcNAc-(1->2)-alpha-D-Man-(1->6)]-beta-D-Man-(1->4)-beta-D-GlcNAc-(1->4)-[alpha-L-Fuc-(1->6)]-beta-D-GlcNAc}-asparaginyl-[protein] + UDP + H(+); an N(4)-{beta-D-GlcNAc-(1->2)-alpha-D-Man-(1->3)-[beta-D-Gal-(1->4)-beta-D-GlcNAc-(1->2)-alpha-D-Man-(1->6)]-beta-D-Man-(1->4)-beta-D-GlcNAc-(1->4)-beta-D-GlcNAc}-L-asparaginyl-[protein] + UDP-N-acetyl-alpha-D-glucosamine = an N(4)-{beta-D-GlcNAc-(1->2)-[beta-D-GlcNAc-(1->4)]-alpha-D-Man-(1->3)-[beta-D-Gal-(1->4)-beta-D-GlcNAc-(1->2)-alpha-D-Man-(1->6)]-beta-D-Man-(1->4)-beta-D-GlcNAc-(1->4)-beta-D-GlcNAc}-L-asparaginyl-[protein] + UDP + H(+); N(4)-{beta-D-GlcNAc-(1->2)-alpha-D-Man-(1->3)-[alpha-D-Man-(1->3)-{alpha-D-Man-(1->6)}-alpha-D-Man-(1->6)]-beta-D-Man-(1->4)-beta-D-GlcNAc-(1->4)-beta-D-GlcNAc}-asparaginyl-[protein] + UDP-N-acetyl-alpha-D-glucosamine = N(4)-{beta-D-GlcNAc-(1->2)-[beta-D-GlcNAc-(1->4)]-alpha-D-Man-(1->3)-[alpha-D-Man-(1->3)-{alpha-D-Man-(1->6)}-alpha-D-Man-(1->6)]-beta-D-Man-(1->4)-beta-D-GlcNAc-(1->4)-beta-D-GlcNAc}-asparaginyl-[protein] + UDP + H(+); N(4)-{beta-D-GlcNAc-(1->2)-alpha-D-Man-(1->3)-beta-D-Man-(1->4)-beta-D-GlcNAc-(1->4)-beta-D-GlcNAc}-asparaginyl-[protein] + UDP-N-acetyl-alpha-D-glucosamine = N(4)-{beta-D-GlcNAc-(1->2)-[beta-D-GlcNAc-(1->4)]-alpha-D-Man-(1->3)-beta-D-Man-(1->4)-beta-D-GlcNAc-(1->4)-beta-D-GlcNAc}-asparaginyl-[protein] + UDP + H(+)
- UDP-glucose:glycoprotein glucosyltransferase (EC 2.4.1.-), 3 proteins
- Alpha-1,4-N-acetylglucosaminyltransferase (EC 2.4.1.-), 2 proteins: a beta-D-galactoside + UDP-N-acetyl-alpha-D-glucosamine = an N-acetyl-alpha-D-glucosaminyl-(1->4)-beta-D-galactosyl derivative + UDP + H(+); a 3-O-{beta-D-galactosyl-(1->3)-[N-acetyl-beta-D-glucosaminyl-(1->6)]-N-acetyl-alpha-D-galactosaminyl}-L-threonyl-[protein] + UDP-N-acetyl-alpha-D-glucosamine = a 3-O-{alpha-D-GlcNAc-(1->4)-beta-D-Gal-(1->3)-[beta-D-GlcNAc-(1->6)]-alpha-D-GalNAc}-L-threonyl-[protein] + UDP + H(+); a 3-O-{beta-D-Gal-(1->3)-[beta-D-Gal-(1->4)-beta-D-GlcNAc-(1->6)]-alpha-D-GalNAc}-L-threonyl-[protein] + 2 UDP-N-acetyl-alpha-D-glucosamine = a 3-O-{alpha-D-GlcNAc-(1->4)-beta-D-Gal-(1->3)-[alpha-D-GlcNAc-(1->4)-beta-D-Gal-(1->4)-beta-D-GlcNAc-(1->6)]-alpha-D-GalNAc}-L-threonyl-[protein] + 2 UDP + 2 H(+); a 3-O-{beta-D-Gal-(1->3)-[beta-D-Gal-(1->4)-beta-D-GlcNAc-(1->6)]-alpha-D-GalNAc}-L-seryl-[protein] + 2 UDP-N-acetyl-alpha-D-glucosamine = a 3-O-{alpha-D-GlcNAc-(1->4)-beta-D-Gal-(1->3)-[alpha-D-GlcNAc-(1->4)-beta-D-Gal-(1->4)-beta-D-GlcNAc-(1->6)]-alpha-D-GalNAc}-L-seryl-[protein] + 2 UDP + 2 H(+); 3-O-{beta-D-galactosyl-(1->3)-[N-acetyl-beta-D-glucosaminyl-(1->6)]-N-acetyl-alpha-D-galactosaminyl}-L-seryl-[protein] + UDP-N-acetyl-alpha-D-glucosamine = a 3-O-{alpha-D-GlcNAc-(1->4)-beta-D-Gal-(1->3)-[beta-D-GlcNAc-(1->6)]-alpha-D-GalNAc}-L-seryl-[protein] + UDP + H(+)
- Beta-1,3-glucosyltransferase (EC 2.4.1.-), 2 proteins: 3-O-(alpha-L-fucosyl)-L-seryl-[protein] + UDP-alpha-D-glucose = 3-O-(beta-D-glucosyl-(1->3)-alpha-L-fucosyl)-L-seryl-[protein] + UDP + H(+); 3-O-(alpha-L-fucosyl)-L-threonyl-[protein] + UDP-alpha-D-glucose = 3-O-(beta-D-glucosyl-(1->3)-alpha-L-fucosyl)-L-threonyl-[protein] + UDP + H(+)
- N-acetyllactosaminide beta-1,3-N-acetylglucosaminyltransferase 2 (EC 2.4.1.149), 2 proteins: a beta-D-galactosyl-(1->4)-N-acetyl-beta-D-glucosaminyl derivative + UDP-N-acetyl-alpha-D-glucosamine = an N-acetyl-beta-D-glucosaminyl-(1->3)-beta-D-galactosyl-(1->4)-N-acetyl-beta-D-glucosaminyl derivative + UDP + H(+)
- N-acetyllactosaminide beta-1,3-N-acetylglucosaminyltransferase 3 (EC 2.4.1.149, 2.4.1.146), 2 proteins: a 3-O-{beta-D-galactosyl-(1->3)-[N-acetyl-beta-D-glucosaminyl-(1->6)]-N-acetyl-alpha-D-galactosaminyl}-L-threonyl-[protein] + UDP-N-acetyl-alpha-D-glucosamine = 3-O-{beta-D-GlcNAc-(1->3)-beta-D-Gal-(1->3)-[beta-D-GlcNAc-(1->6)]-alpha-D-GalNAc}-L-threonyl-[protein] + UDP + H(+); 3-O-{beta-D-galactosyl-(1->3)-[N-acetyl-beta-D-glucosaminyl-(1->6)]-N-acetyl-alpha-D-galactosaminyl}-L-seryl-[protein] + UDP-N-acetyl-alpha-D-glucosamine = 3-O-{beta-D-GlcNAc-(1->3)-beta-D-Gal-(1->3)-[beta-D-GlcNAc-(1->6)]-alpha-D-GalNAc}-L-seryl-[protein] + UDP + H(+); a beta-D-galactosyl-(1->4)-N-acetyl-beta-D-glucosaminyl derivative + UDP-N-acetyl-alpha-D-glucosamine = an N-acetyl-beta-D-glucosaminyl-(1->3)-beta-D-galactosyl-(1->4)-N-acetyl-beta-D-glucosaminyl derivative + UDP + H(+)
- Acetylgalactosaminyl-O-glycosyl-glycoprotein beta-1,3-N-acetylglucosaminyltransferase (EC 2.4.1.147), 2 proteins: a 3-O-[N-acetyl-alpha-D-galactosaminyl]-L-threonyl-[protein] + UDP-N-acetyl-alpha-D-glucosamine = a 3-O-[N-acetyl-beta-D-glucosaminyl-(1->3)-N-acetyl-alpha-D-galactosaminyl]-L-threonyl-[protein] + UDP + H(+); a 3-O-[N-acetyl-alpha-D-galactosaminyl]-L-seryl-[protein] + UDP-N-acetyl-alpha-D-glucosamine = 3-O-[N-acetyl-beta-D-glucosaminyl-(1->3)-N-acetyl-alpha-D-galactosaminyl]-L-seryl-[protein] + UDP + H(+)
- Beta-1,4-galactosyltransferase 7 (EC 2.4.1.-, 2.4.1.133), 2 proteins: 3-O-(beta-D-xylosyl)-L-seryl-[protein] + UDP-alpha-D-galactose = 3-O-(beta-D-galactosyl-(1->4)-beta-D-xylosyl)-L-seryl-[protein] + UDP + H(+)
- Exostosin-like 1 (EC 2.4.1.224), 2 proteins: 3-O-{[(1->4)-beta-D-GlcA-(1->4)-alpha-D-GlcNAc](n)-(1->4)-beta-D-GlcA-(1->3)-beta-D-Gal-(1->3)-beta-D-Gal-(1->4)-beta-D-Xyl}-L-seryl-[protein] + UDP-N-acetyl-alpha-D-glucosamine = 3-O-{alpha-D-GlcNAc-[(1->4)-beta-D-GlcA-(1->4)-alpha-D-GlcNAc](n)-(1->4)-beta-D-GlcA-(1->3)-beta-D-Gal-(1->3)-beta-D-Gal-(1->4)-beta-D-Xyl}-L-seryl-[protein] + UDP + H(+)
- Polypeptide N-acetylgalactosaminyltransferase 12 (EC 2.4.1.41), 2 proteins: L-seryl-[protein] + UDP-N-acetyl-alpha-D-galactosamine = a 3-O-[N-acetyl-alpha-D-galactosaminyl]-L-seryl-[protein] + UDP + H(+); L-threonyl-[protein] + UDP-N-acetyl-alpha-D-galactosamine = a 3-O-[N-acetyl-alpha-D-galactosaminyl]-L-threonyl-[protein] + UDP + H(+)
- Polypeptide N-acetylgalactosaminyltransferase 14 (EC 2.4.1.41), 2 proteins: L-seryl-[protein] + UDP-N-acetyl-alpha-D-galactosamine = a 3-O-[N-acetyl-alpha-D-galactosaminyl]-L-seryl-[protein] + UDP + H(+); L-threonyl-[protein] + UDP-N-acetyl-alpha-D-galactosamine = a 3-O-[N-acetyl-alpha-D-galactosaminyl]-L-threonyl-[protein] + UDP + H(+)
- Polypeptide N-acetylgalactosaminyltransferase 15 (EC 2.4.1.41), 2 proteins: L-seryl-[protein] + UDP-N-acetyl-alpha-D-galactosamine = a 3-O-[N-acetyl-alpha-D-galactosaminyl]-L-seryl-[protein] + UDP + H(+); L-threonyl-[protein] + UDP-N-acetyl-alpha-D-galactosamine = a 3-O-[N-acetyl-alpha-D-galactosaminyl]-L-threonyl-[protein] + UDP + H(+)
- Polypeptide N-acetylgalactosaminyltransferase 16 (EC 2.4.1.41), 2 proteins: L-seryl-[protein] + UDP-N-acetyl-alpha-D-galactosamine = a 3-O-[N-acetyl-alpha-D-galactosaminyl]-L-seryl-[protein] + UDP + H(+); L-threonyl-[protein] + UDP-N-acetyl-alpha-D-galactosamine = a 3-O-[N-acetyl-alpha-D-galactosaminyl]-L-threonyl-[protein] + UDP + H(+)
- Polypeptide N-acetylgalactosaminyltransferase 17 (EC 2.4.1.41), 2 proteins: L-seryl-[protein] + UDP-N-acetyl-alpha-D-galactosamine = a 3-O-[N-acetyl-alpha-D-galactosaminyl]-L-seryl-[protein] + UDP + H(+); L-threonyl-[protein] + UDP-N-acetyl-alpha-D-galactosamine = a 3-O-[N-acetyl-alpha-D-galactosaminyl]-L-threonyl-[protein] + UDP + H(+)
- Polypeptide N-acetylgalactosaminyltransferase 18 (EC 2.4.1.41), 2 proteins: L-seryl-[protein] + UDP-N-acetyl-alpha-D-galactosamine = a 3-O-[N-acetyl-alpha-D-galactosaminyl]-L-seryl-[protein] + UDP + H(+); L-threonyl-[protein] + UDP-N-acetyl-alpha-D-galactosamine = a 3-O-[N-acetyl-alpha-D-galactosaminyl]-L-threonyl-[protein] + UDP + H(+)
- Polypeptide N-acetylgalactosaminyltransferase 9 (EC 2.4.1.41), 2 proteins: L-seryl-[protein] + UDP-N-acetyl-alpha-D-galactosamine = a 3-O-[N-acetyl-alpha-D-galactosaminyl]-L-seryl-[protein] + UDP + H(+); L-threonyl-[protein] + UDP-N-acetyl-alpha-D-galactosamine = a 3-O-[N-acetyl-alpha-D-galactosaminyl]-L-threonyl-[protein] + UDP + H(+)
- Globoside alpha-1,3-N-acetylgalactosaminyltransferase 1 (EC 2.4.1.-), 2 proteins
- N-acetyllactosaminide beta-1,6-N-acetylglucosaminyl-transferase (EC 2.4.1.150), 2 proteins: a beta-D-Gal-(1->4)-beta-D-GlcNAc-(1->3)-beta-D-Gal-(1->4)-beta-D-GlcNAc derivative + UDP-N-acetyl-alpha-D-glucosamine = a beta-D-Gal-(1->4)-beta-D-GlcNAc-(1->3)-[beta-D-GlcNAc-(1->6)]-beta-D-Gal-(1->4)-N-acetyl-beta-D-GlcNAc derivative + UDP + H(+)
- Mannosyl-oligosaccharide 1,2-alpha-mannosidase IB (EC 3.2.1.113), 2 proteins: N(4)-(alpha-D-Man-(1->2)-alpha-D-Man-(1->2)-alpha-D-Man-(1->3)-[alpha-D-Man-(1->2)-alpha-D-Man-(1->3)-[alpha-D-Man-(1->2)-alpha-D-Man-(1->6)]-alpha-D-Man-(1->6)]-beta-D-Man-(1->4)-beta-D-GlcNAc-(1->4)-beta-D-GlcNAc)-L-asparaginyl-[protein] (N-glucan mannose isomer 9A1,2,3B1,2,3) + 4 H2O = N(4)-(alpha-D-Man-(1->3)-[alpha-D-Man-(1->3)-[alpha-D-Man-(1->6)]-alpha-D-Man-(1->6)]-beta-D-Man-(1->4)-beta-D-GlcNAc-(1->4)-beta-D-GlcNAc)-L-asparaginyl-[protein] (N-glucan mannose isomer 5A1,2) + 4 beta-D-mannose; N(4)-(alpha-D-Man-(1->2)-alpha-D-Man-(1->2)-alpha-D-Man-(1->3)-[alpha-D-Man-(1->3)-[alpha-D-Man-(1->2)-alpha-D-Man-(1->6)]-alpha-D-Man-(1->6)]-beta-D-Man-(1->4)-beta-D-GlcNAc-(1->4)-beta-D-GlcNAc)-L-asparaginyl-[protein] (N-glucan mannose isomer 8A1,2,3B1,3) + 3 H2O = N(4)-(alpha-D-Man-(1->3)-[alpha-D-Man-(1->3)-[alpha-D-Man-(1->6)]-alpha-D-Man-(1->6)]-beta-D-Man-(1->4)-beta-D-GlcNAc-(1->4)-beta-D-GlcNAc)-L-asparaginyl-[protein] (N-glucan mannose isomer 5A1,2) + 3 beta-D-mannose
- Alpha-mannosidase 2x (EC 3.2.1.114), 2 proteins: N(4)-{beta-D-GlcNAc-(1->2)-alpha-D-Man-(1->3)-[alpha-D-Man-(1->3)-[alpha-D-Man-(1->6)]-alpha-D-Man-(1->6)]-beta-D-Man-(1->4)-beta-D-GlcNAc-(1->4)-beta-D-GlcNAc}-L-asparaginyl-[protein] + 2 H2O = 2 alpha-D-mannopyranose + an N(4)-{beta-D-GlcNAc-(1->2)-alpha-D-Man-(1->3)-[alpha-D-Man-(1->6)]-beta-D-Man-(1->4)-beta-D-GlcNAc-(1->4)-beta-D-GlcNAc}-L-asparaginyl-[protein]
- Alpha-1,6-mannosylglycoprotein 6-beta-N-acetylglucosaminyltransferase B (EC 2.4.1.-, 2.4.1.155), 2 proteins: N(4)-{beta-D-GlcNAc-(1->2)-[beta-D-GlcNAc-(1->4)]-alpha-D-Man-(1->3)-[beta-D-GlcNAc-(1->2)-alpha-D-Man-(1->6)]-beta-D-Man-(1->4)-beta-D-GlcNAc-(1->4)-beta-D-GlcNAc}-L-asparaginyl-[protein] + UDP-N-acetyl-alpha-D-glucosamine = N(4)-{beta-D-GlcNAc-(1->2)-[beta-D-GlcNAc-(1->4)]-alpha-D-Man-(1->3)-[beta-D-GlcNAc-(1->2)-[beta-D-GlcNAc-(1->6)]-alpha-D-Man-(1->6)]-beta-D-Man-(1->4)-beta-D-GlcNAc-(1->4)-beta-D-GlcNAc}-L-asparaginyl-[protein] + UDP + H(+); 3-O-[N-acetyl-beta-D-glucosaminyl-(1->2)-alpha-D-mannosyl]-L-seryl-[protein] + UDP-N-acetyl-alpha-D-glucosamine = O(3)-{N-acetyl-beta-D-glucosaminyl-(1->2)-[N-acetyl-beta-D-glucosaminyl-(1->6)]-alpha-D-mannosyl}-L-seryl-[protein] + UDP + H(+); 3-O-[N-acetyl-beta-D-glucosaminyl-(1->2)-alpha-D-mannosyl]-L-threonyl-[protein] + UDP-N-acetyl-alpha-D-glucosamine = O(3)-{N-acetyl-beta-D-glucosaminyl-(1->2)-[N-acetyl-beta-D-glucosaminyl-(1->6)]-alpha-D-mannosyl}-L-threonyl-[protein] + UDP + H(+)
